Automatic matches of the figure's words to Homo sapiens gene names (unchecked): EPCAM, CLDN7, PSEN2, ADAM17, SOX2

Caption: Model of the signaling pathway of EpCAM complex proteins in the regulation and enhancement of OSKM-mediated pluripotency reprogramming. EpCAM and OSKM are able to cross-regulate the expression of each other and form a positive feedback loop to enhance the reprogramming efficiency. Step 1, exogenous OSKM factors activate the expression of endogenous OSKM genes, and EpCAM as well as Cldn7. Step 2, EpCAM and Cldn7 are transported to plasma membrane and associate with other members of the complex. Step 3, EpCAM is cleaved by Psen2 and Adam17 to relieve EpICD, which is subsequently transported into the nucleus. Step 4, EpICD forms a complex with other proteins to directly or indirectly enhance the expression of endogenous OSKM genes, such as Oct4 and c-Myc; on the other hand, EpICD-containing complex may down-regulate the expression of p53 and its downstream genes, such as p21. It has been shown that p53 can bind the promoter of EpCAM and inhibit its activity (). Therefore, EpICD can positively regulate its own expression. Red lines, findings in this study; dashed lines and question marks, a possible but unproved effect.
Paper: Epithelial Cell Adhesion Molecule (EpCAM) Complex Proteins Promote Transcription Factor-mediated Pluripotency Reprogramming. Hsiang-Po Huang, et al. J Biol Chem. 2011 Sep 23;286(38):33520-33532. PMC3190890, F7
Pathway figure: The signaling pathway of EpCAM complex proteins in the regulation and enhancement of OSKM-mediated pluripotency reprogramming
